Curated chemical-gene interactions, Comparative Toxicogenomics Database
Organism: Homo sapiens

Interactions in context:
- the compound inhibits the reaction [Metribolone results in increased activity of AR protein] (PMID 18324785)

Compound: 2,6-di-tert-butyl-4-hydroxymethylphenol (MeSH C010915)
